ANKRD13A (ankyrin repeat domain 13A)
Signalling relations curated in SPIKE. Organism: Homo sapiens.

Upstream: ATM regulates (effect not stated) ANKRD13A by phosphorylation. Homolog of Mice gene  Ankrd13a ID 68420 [Matsuoka 2007, PMID 17525332]
Interacts with: SMAD5 (Y2H) [PMID 15231748]; RNF11 (Y2H) [PMID 15231748]; LAPTM5 (Y2H) [PMID 15231748]